acyl-glycerophosphoethanolamine (cpd15647) in ModelSEED biochemistry

formula C6H13NO7PR, charge 0, mass 243.0

BiGG agpe_EC

Formed in:
- H2O + Phosphatidylethanolamine (Ecoli) <=> H+ + 0.36 Palmitate + 0.02 Myristic acid + 0.07 hexadecenoate + 0.5 octadecenoate + 0.05 tetradecenoate + acyl-glycerophosphoethanolamine (rxn10081)
- H2O + Phosphatidylethanolamine <=> 0.065 Palmitate + 0.01 ocdca + 0.06 fa1 + 0.065 fa11 + 0.165 fa3 + 0.075 fa6 + 0.19 hexadecenoate + 0.125 octadecenoate + acyl-glycerophosphoethanolamine + 0.035 Iso-C13:0 + 0.015 heptadecanoate (n-C17:0) + 0.125 heptadecenoate (n-C17:1) + 0.06 pentadecenoate (n-C15:1) + 0.01 pentadecanoate (n-C15:0) (rxn13738)
Consumed in:
- H2O + acyl-glycerophosphoethanolamine <=> H+ + 0.36 Palmitate + Glycerophosphoethanolamine + 0.02 Myristic acid + 0.07 hexadecenoate + 0.5 octadecenoate + 0.05 tetradecenoate (rxn10083)
- acyl-glycerophosphoethanolamine + Phospatidylglycerol (Ecoli) <=> Glycerophosphoethanolamine + acyl phosphatidylglycerol (rxn10085)